# TIRAP (TIR domain containing adaptor protein)

Organism: Homo sapiens
Source: PhosphoSitePlus regulatory sites

Modified sites with a known effect (4):
- T28 phosphorylation: MADWFRQtLLKKPKK | function: protein degradation; molecular association, regulation; ubiquitination; protein conformation | note: Reduced phosphoinositide (PI) binding | PMID 28225045
- Y86 phosphorylation: SSRWSKDyDVCVCHS | function: activity, induced; molecular association, regulation; phosphorylation | process: transcription, induced; signaling pathway regulation | protein binding: TLR4 (disrupted); MYD88 (disrupted); Btk (induced); P38A (induced) | note: TLR2/TLR4 signaling | PMID 16439361; 18070880; 24840642; 35379857
- Y106 phosphorylation: AAQDLVSyLEGSTAS | domain TIR_2 | function: activity, induced; molecular association, regulation; phosphorylation | process: transcription, induced; signaling pathway regulation | protein binding: TLR4 (disrupted); MYD88 (disrupted); Btk (induced); P38A (induced) | note: TLR2/TLR4 signaling | PMID 16439361; 18070880; 24840642; 35379857
- Y187 phosphorylation: SGLSRAAyPPELRFM | domain TIR_2 | function: activity, induced; molecular association, regulation; phosphorylation | process: transcription, induced | protein binding: TLR4 (disrupted); MYD88 (disrupted); Btk (induced); P38A (induced) | PMID 16439361; 18070880; 35379857

Protein type: Adaptor/scaffold
UniProt: P58753
